Riboflavin biosynthesis in Rhodococcus jostii (strain RHA1)

Class: Cofactor biosynthesis

Sub-pathway: 2-hydroxy-3-oxobutyl phosphate from D-ribulose 5-phosphate
Step 1 of 1: Riboflavin biosynthesis protein RibBA, gene ribBA (RHA1_ro07170), UniProt Q0S0K2, EC 4.1.99.12, 3.5.4.25
  D-ribulose 5-phosphate = (2S)-2-hydroxy-3-oxobutyl phosphate + formate + H(+) [RHEA:18457]
  GTP + 4 H2O = 2,5-diamino-6-hydroxy-4-(5-phosphoribosylamino)-pyrimidine + formate + 2 phosphate + 3 H(+) [RHEA:23704]
  Cofactors: Mg(2+), Mn(2+), Zn(2+)
  Evidence for the pathway: by sequence model

Sub-pathway: 5-amino-6-(D-ribitylamino)uracil from GTP
Step 1 of 4: Riboflavin biosynthesis protein RibBA, gene ribBA (RHA1_ro07170), UniProt Q0S0K2, EC 4.1.99.12, 3.5.4.25
  D-ribulose 5-phosphate = (2S)-2-hydroxy-3-oxobutyl phosphate + formate + H(+) [RHEA:18457]
  GTP + 4 H2O = 2,5-diamino-6-hydroxy-4-(5-phosphoribosylamino)-pyrimidine + formate + 2 phosphate + 3 H(+) [RHEA:23704]
  Cofactors: Mg(2+), Mn(2+), Zn(2+)
  Function: Catalyzes the conversion of D-ribulose 5-phosphate to formate and 3,4-dihydroxy-2-butanone 4-phosphate.
  Function: Catalyzes the conversion of GTP to 2,5-diamino-6-ribosylamino-4(3H)-pyrimidinone 5'-phosphate (DARP), formate and pyrophosphate.
  Evidence for the pathway: by sequence model
